MNXR122095: pyranose dehydrogenase (acceptor)

Reaction: a 3-dehydropyranose (MNXM36395) + a reduced two electron carrier (MNXM36) = hexopyranose (MNXM727742) + Acceptor (MNXM8975)
Not balanced or not checked.
Compounds:
- a 3-dehydropyranose (MNXM36395; metacycM:3-Dehydropyranoses), C6H10O6, charge 0, SMILES O=C1C(O)C(O)OC(CO)C1O
- a reduced two electron carrier (MNXM36; metacycM:Donor-H2), H4*, charge 0, SMILES [H][*]([H])([H])[H]
- hexopyranose (MNXM727742; chebi:167473), C6H12O6, charge 0, SMILES OCC1OC(O)C(O)C(O)C1O
- Acceptor (MNXM8975; keggC:C00028)
EC numbers: 1.1.99.29 (pyranose dehydrogenase (acceptor))

The same reaction in each source database:
- MetaCyc RXN-7965: an aldopyranose + an oxidized electron carrier = a 3-dehydropyranose + a reduced two electron carrier
- ModelSEED rxn24535 (pyranose dehydrogenase (acceptor); PDH; RXN-7965.c; pyranose dehydrogenase; pyranose-quinone oxidoreductase; pyranose:acceptor oxidoreductase; quinone-dependent pyranose dehydrogenase): Acceptor + Pyranoses = 3-Dehydropyranoses + Donor-H2
- ModelSEED rxn41150: D-Hexose + Acceptor = 3-Dehydropyranoses + Donor-H2
